periphilin-1
KEGG ortholog K21872
Symbol: PPHLN1

Functional classification:
- KEGG Orthology (KO) > Brite Hierarchies > Protein families: genetic information processing > Chromosome and associated proteins
- Chromosome and associated proteins > Eukaryotic type > Heterochromatin formation proteins > Other heterochromatin formation proteins

Genes in model organisms:
- Homo sapiens (human): PPHLN1
- Mus musculus (house mouse): Gm15246, Pphln1
- Rattus norvegicus (rat): Pphln1-ps1, Pphln1
- Danio rerio (zebrafish): 101886261, pphln1

References:
- Kazerounian S and Aho S. Characterization of periphilin, a widespread, highly insoluble nuclear protein and potential constituent of the keratinocyte cornified envelope. J Biol Chem 278:36707-17 (2003) doi:10.1074/jbc.M303896200
